Reaction: 1-4,7,10,13,16,19-docosahexaenoyl-2-9-octadecenoyl-sn-glycerol-3-phosphate (MNXM1093587) + choline (MNXM90) = Phosphatidylcholine(22:6(4Z,7Z,10Z,13Z,16Z,19Z)/18:1(9Z)) (MNXM1093813) + H2O (WATER)
Not balanced or not checked.

The same reaction in each source database:
- BiGG: Choline C5H14NO + H+ + 1-4,7,10,13,16,19-docosahexaenoyl-2-9-octadecenoyl-sn-glycerol-3-phosphate = H2O H2O + Phosphatidylcholine(22:6(4Z,7Z,10Z,13Z,16Z,19Z)/18:1(9Z))

Names: Phospholipase D (22:6(4Z,7Z,10Z,13Z,16Z,19Z)/18:1(9Z)) (phosphatidylcholine)

Source identifiers: BiGG PLDPC_DHA_OLE_c
MetaNetX MNXR162100
